A biochemical reaction

## Equation
FAD + NADPH + H+ <=> FADH2 + NADP+

## Compounds
NADPH (C00005, C21H30N7O17P3)
NADP+ (C00006, C21H29N7O17P3)
FAD (C00016, C27H33N9O15P2)
H+ (C00080, H)
FADH2 (C01352, C27H35N9O15P2)

## Substrate-product pairs
NADPH / NADP+ (RC00001)
FAD / FADH2 (RC00126)

## Pathways
Riboflavin metabolism (map00740)
Metabolic pathways (map01100)
Biosynthesis of cofactors (map01240)

The reaction described above: FADH2:NADP+ oxidoreductase
KEGG reaction R09520

## Enzymes
1.6.99.1 NADPH dehydrogenase (EC 1.5.1.30)
FAD reductase [NAD(P)H] (EC 1.5.1.45)

## Orthologs
biliverdin reductase / flavin reductase (BLVRB, K05901): human BLVRB
FAD reductase [NAD(P)H] (K16902)

## Cross-references
RHEA: 30154
